EC 1.1.1.1: alcohol dehydrogenase (BRENDA) (part 31 of 39)

Subunits (continued):
- dimer (2 * 45000, SDS-PAGE); Hordeum vulgare [Mayne 1985]
- dimer (2 * 46000, SDS-PAGE); Oryza sativa [Tong 1988]
- dimer (2 * 47000, isoenzyme C2, SDS-PAGE); Mus musculus [Algar 1983]
- dimer (2 * 48600, alcohol dehydrogenase domain, SDS-PAGE. Unlike the native ADHE, the alcohol dehydrogenase domain alone does not assemble into spirosome structures); Parageobacillus thermoglucosidasius [Extance 2013]
- dimer (2 * 58000, SDS-PAGE); Triticum turgidum, Triticum monococcum [Langston 1980, Langston 1979]
- dimer (dimer of dimers, X-ray crystallography); Saccharolobus solfataricus [Esposito 2002]
- dodecamer (12 * 35000, SDS-PAGE); Picrophilus torridus [Hess 2008]
- homodimer (2 * 28900, SDS-PAGE); [Candida] maris [Kawano 2011]
- homodimer (2 * 42200-43000, recombinant His-tagged enzyme, SDS-PAGE); Oenococcus oeni [Elleuche 2013]
- homodimer (2* 80000, SDS-PAGE); Chlamydomonas reinhardtii [Van Lis 2017]
- homotetramer; Saccharolobus solfataricus [Giordano 2003]
- homotetramer (4 * 35000, gel filtration); Saccharolobus solfataricus, Sulfolobus sp. [Cannio 1996]
- homotetramer (4 * 36000, Ta1316 ADH, SDS-PAGE); Thermoplasma acidophilum [Marino-Marmolejo 2009]
- homotetramer (4 * 36010, Ta1316 ADH, calculated from amino acid sequence); Thermoplasma acidophilum [Marino-Marmolejo 2009]
- homotetramer (4 * 37477, calculeted from sequence); Sulfurisphaera tokodaii [Yanai 2009]
- homotetramer (4 * 37585, electrospray mass spectrometry); Saccharolobus solfataricus [Giordano 1999]
- homotetramer (4 * 38000, SDS-PAGE); Sulfurisphaera tokodaii [Yanai 2009]
- homotetramer (4 * 38000, calculated from sequence); Pyrococcus furiosus [Kube 2006]
- homotetramer (4 * 39570, calculated from sequence); Aeropyrum pernix [Hirakawa 2004]
- homotetramer (4 * 40000, SDS-PAGE); Aeropyrum pernix [Hirakawa 2004]
- homotetramer (4 * 41208, calculated from amino acid sequence); Bacillus subtilis [Ashraf 2017b]
- homotetramer (4 * 42000, SDS-PAGE); Bacillus subtilis [Ashraf 2017b]
- homotetramer (4 * 80000, SDS-PAGE); Chlamydomonas reinhardtii [Van Lis 2017]
- homotetramer (x-ray crystallography); Saccharolobus solfataricus [Esposito 2002]
- monomer (1 * 24600, SDS-PAGE); Fragaria x ananassa [Koutsompogeras 2006]
- monomer (1 * 31000, SDS-PAGE); Candida parapsilosis [Nie 2007]
- monomer (1 * 31000, SDS-PAGE, 1 * 31464, calculated); Thermococcus kodakarensis [Wu 2013]
- monomer (1 * 32000, SDS-PAGE); Pyrococcus furiosus [Machielsen 2006]
- monomer (1 * 34000); Pyrococcus furiosus [Abdallah 2018]
- monomer (1 * 39000, SDS-PAGE); Brevibacterium sp. [Hirano 2005]
- monomer (1 * 45000, SDS-PAGE); Methylorubrum extorquens [Koutsompogeras 2006]
- octamer (8 * 45000, SDS-PAGE, 8 * 41664, calculated from sequence); Geobacillus thermodenitrificans [Liu 2009]
- oligomer (the enzyme occurs in an oligomeric form called spirosomes. Incubation with NAD+ and Fe2+ is sufficient to extend the filaments. The addition of coenzyme A does not impair the conformational change triggered by NAD+ and Fe2+. In the same conditions, NADH and Fe2+ are not able to trigger a conformational change from the compact to the extended form. CryoEM analysis of the AdhE spirosomes in their compact and extended forms, enzyme filaments and quarternary structure analysis, overview); Escherichia coli [Pony 2020]
- tetramer; Geobacillus stearothermophilus, Thermoanaerobacter brockii, Saccharomyces cerevisiae [Ceccarelli 2004, Barzegar 2009]
- tetramer (4 * 26000, SDS-PAGE); Leifsonia sp. [Inoue 2005]
- tetramer (4 * 26961, calculated from sequence); Thermus thermophilus [Pennacchio 2008]
- tetramer (4 * 27024, ESI-MS analysis); Sulfolobus acidocaldarius [Pennacchio 2013a]
- tetramer (4 * 28978, calculated from sequence); Sulfolobus acidocaldarius [Pennacchio 2010a]
- tetramer (4 * 28978, calculated, 4 * 30000, SDS-PAGE); Sulfolobus acidocaldarius [Pennacchio 2010a]
- tetramer (4 * 29000, SDS-PAGE); Sulfolobus acidocaldarius [Pennacchio 2013a]
- tetramer (4 * 30000, SDS-PAGE); Sulfolobus acidocaldarius [Pennacchio 2010a]
- tetramer (4 * 36000, SDS-PAGE, 4 * 35971, calculated); Mycobacterium sp. [Takeda 2014]
- tetramer (4 * 37000, SDS-PAGE); Geobacillus stearothermophilus [Guagliardi 1996]
- tetramer (4 * 37588, calculated from amino acid sequence); Saccharolobus solfataricus [Raia 2001]
- tetramer (4 * 37591, electrospray mass spectrometry); Saccharolobus solfataricus [Raia 2001]
- tetramer (4 * 37600, SDS-PAGE); Haloferax volcanii [Timpson 2012]
- tetramer (4 * 38000, SDS-PAGE); Meyerozyma guilliermondii [Indrati 1992]
- tetramer (4 * 40000, SDS-PAGE); Flavobacterium frigidimaris [Kazuoka 2007]
- tetramer (4 * 42000, SDS-PAGE); Sporotrichum pulverulentum [Rudge 1986]
- tetramer (4 * 45000, SDS-PAGE); Candida sp. (in: Saccharomycetales) [Yabe 1992]
- tetramer (4 * 48000, SDS-PAGE); Kluyveromyces marxianus [Liang 2014]
- tetramer (4 * 49000, SDS-PAGE); Kluyveromyces marxianus [Liang 2014]
- tetramer (4 * 96000, SDS-PAGE); Citrobacter sp. [Tsuji 2016a]
- tetramer (crosslinking of ADH with dimethylsuberimidate and ethylene glycol bis [succinimidylsuccinate] produces mainly dimers and tetramers, suggesting a dimer of dimers assembly); Saccharolobus solfataricus [Raia 2001]
- tetramer (dimer of dimers, crystal structure analysis by cryo-electron microscopy); Saccharomyces pastorianus [Guntupalli 2021]
- tetramer (the monomer consista of a catalytic and a cofactor-binding domain, the cofactor is bound between 2 domains in a cleft); Aeropyrum pernix [Guy 2003a]
- tetramer (x-ray crystallography); Saccharolobus solfataricus [Esposito 2003b, Casadio 2002]
- trimer (3 * 42000, ADH I, SDS-PAGE); Acetobacter pasteurianus [Chinnawirotpisan 2003]

Molecular weight:
- 100000 Da (SDS-PAGE); Thermoanaerobacter ethanolicus [Peng 2008]
- 105000 Da (buffer containing 25 mM NaCl, gel filtration); Thermus thermophilus [Pennacchio 2008]
- 109000 Da (sucrose density gradient centrifugation); Sulfolobus acidocaldarius [Pennacchio 2013a]
- 110000 Da (gel filtration); Leifsonia sp. [Inoue 2005]
- 116000 Da (gel filtration); Triticum turgidum, Triticum monococcum [Langston 1980, Langston 1979]
- 130000 Da (ADH I, gel filtration); Acetobacter pasteurianus [Chinnawirotpisan 2003]
- 133000 Da (gel filtration); Sulfurisphaera tokodaii [Yanai 2009]
- 135000 Da (SDS-PAGE); Saccharolobus solfataricus [Raia 2001]
- 138000 Da (gel filtration); Haloferax volcanii [Timpson 2012]
- 140000 Da (gel filtration); Saccharolobus solfataricus, Sulfolobus sp. [Cannio 1996]
- 145000 Da (enzyme form ADH-I, glycerol density gradient centrifugation); Zymomonas mobilis [Wills 1981]
- 150000 Da (gel filtration); Camellia sinensis, Pyrococcus furiosus, Mycobacterium sp. [Hatanaka 1972, Kube 2006, Takeda 2014]
- 150300 Da (electrospray mass spectrometry); Saccharolobus solfataricus [Giordano 1999]
- 152000 Da (gel filtration); Meyerozyma guilliermondii [Indrati 1992]
- 158000 Da (gel filtration); Geobacillus stearothermophilus [Guagliardi 1996]
- 160000 Da (gel filtration); Flavobacterium frigidimaris, Aeropyrum pernix [Kazuoka 2007, Hirakawa 2004]
- 164000 Da (gel filtration); Bacillus subtilis [Ashraf 2017b]
- 176000 Da (non-denaturing PAGE); Sporotrichum pulverulentum [Rudge 1986]
- 180000 Da (gel filtration); Candida sp. (in: Saccharomycetales) [Yabe 1992]
- 180000-440000 Da (dimeric-tetrameric enzyme, native PAGE); Chlamydomonas reinhardtii [Van Lis 2017]
- 190000 Da (gel filtration); Kluyveromyces marxianus [Liang 2014]
- 200000 Da (gel filtration); Kluyveromyces marxianus [Liang 2014]
- 24600 Da (1 * 24600, SDS-PAGE); Fragaria x ananassa [Koutsompogeras 2006]
- 25000 Da (gel filtration); Fragaria x ananassa [Koutsompogeras 2006]
- 26000 Da (4 * 26000, SDS-PAGE); Leifsonia sp. [Inoue 2005]
- 26961 Da (4 * 26961, calculated from sequence); Thermus thermophilus [Pennacchio 2008]
- 27000 Da (gel filtration); Thermococcus kodakarensis [Wu 2013]
- 27024 Da (4 * 27024, ESI-MS analysis); Sulfolobus acidocaldarius [Pennacchio 2013a]
- 27800 Da (2 * 27800, SDS-PAGE); Drosophila melanogaster, Drosophila virilis, Drosophila simulans [Juan 1981]
- 28000 Da (2 * 28000, SDS-PAGE); Scaptodrosophila lebanonensis, Devosia riboflavina [Winberg 1986, Kizaki 2008]
- 28000 Da (x * 28000, SDS-PAGE); Ctenopharyngodon idella [Fong 1991]
- 28900 Da (2 * 28900, SDS-PAGE); [Candida] maris [Kawano 2011]
- 28978 Da (4 * 28978, calculated from sequence); Sulfolobus acidocaldarius [Pennacchio 2010a]
- 28978 Da (4 * 28978, calculated, 4 * 30000, SDS-PAGE); Sulfolobus acidocaldarius [Pennacchio 2010a]
- 29000 Da (4 * 29000, SDS-PAGE); Sulfolobus acidocaldarius [Pennacchio 2013a]
- 29000 Da (gel filtration); Brevibacterium sp. [Hirano 2005]
- 290000 Da (gel filtration); Aspergillus nidulans [Creaser 1985]
- 30000 Da (2 * 30000); Vicia faba [Leblova 1989]
- 30000 Da (4 * 28978, calculated, 4 * 30000, SDS-PAGE); Sulfolobus acidocaldarius [Pennacchio 2010a]
- 30000 Da (4 * 30000, SDS-PAGE); Sulfolobus acidocaldarius [Pennacchio 2010a]
- 30000 Da (gel filtration); Pyrococcus furiosus, Candida parapsilosis [Machielsen 2006, Nie 2007]
- 30000 Da (x * 30000, SDS-PAGE); Carboxydothermus hydrogenoformans [Zhou 2013]
- 31000 Da (1 * 31000, SDS-PAGE); Candida parapsilosis [Nie 2007]
- 31000 Da (1 * 31000, SDS-PAGE, 1 * 31464, calculated); Thermococcus kodakarensis [Wu 2013]
- 31000 Da (2 * 31000, ADH II, SDS-PAGE); Acetobacter pasteurianus [Chinnawirotpisan 2003]
- 31000 Da (x * 31000, recombinant His6-tagged enzyme, SDS-PAGE); Bombyx mori [Wang 2011]
- 31100 Da (2 * 31100, enzyme form ADH-II, SDS-PAGE); Zymomonas mobilis [Wills 1981]
- 31464 Da (1 * 31000, SDS-PAGE, 1 * 31464, calculated); Thermococcus kodakarensis [Wu 2013]
- 31997 Da (x * 31997, amino acid sequence calculation); Pseudomonas fluorescens [Hildebrandt 2002]
- 32000 Da (1 * 32000, SDS-PAGE); Pyrococcus furiosus [Machielsen 2006]
- 320000 Da (gel filtration); Megalodesulfovibrio gigas [Hensgens 1993]
- 34700 Da (2 * 34700, enzyme form ADH-I, SDS-PAGE); Zymomonas mobilis [Wills 1981]
- 35000 Da (12 * 35000, SDS-PAGE); Picrophilus torridus [Hess 2008]
- 35000 Da (2 * 35000, SDS-PAGE); Zea mays [Lai 1982]
- 35000 Da (4 * 35000, gel filtration); Saccharolobus solfataricus, Sulfolobus sp. [Cannio 1996]
- 36000 Da; Mycobacterium sp. [Takeda 2014]
- 36000 Da (2 * 36000, SDS-PAGE); Oryctolagus cuniculus [Hoshino 1985]
- 36000 Da (4 * 36000, Ta1316 ADH, SDS-PAGE); Thermoplasma acidophilum [Marino-Marmolejo 2009]
- 36000 Da (deduced from amino acid sequence); Saccharolobus solfataricus [Chong 2007]
- 36010 Da (4 * 36010, Ta1316 ADH, calculated from amino acid sequence); Thermoplasma acidophilum [Marino-Marmolejo 2009]
- 36411 Da (x * 36411, calculated, x * 37000, SDS-PAGE); Yokenella sp. [Ying 2014]
- 36900 Da (2 * 36900, SDS-PAGE); Corynebacterium glutamicum R [Kotrbova-Kozak 2007]
- 37000 Da (2 * 37000, SDS-PAGE); Saccharolobus solfataricus, Petroselinum crispum [Rella 1987, Ammendola 1992, Liang 1990, Ammendola 1995]
- 37000 Da (4 * 37000, SDS-PAGE); Geobacillus stearothermophilus [Guagliardi 1996]
- 37000 Da (SDS-PAGE); Euglena gracilis [Palma-Gutierrez 2008]
- 37000 Da (x * 36411, calculated, x * 37000, SDS-PAGE); Yokenella sp. [Ying 2014]
- 37066 Da (x * 37066, calculated); Kluyveromyces marxianus [Lertwattanasakul 2007]
- 37200 Da (calculated molecular weight); Thermus sp. [Hoellrigl 2008]
- 37311 Da (x * 37311, calculated); Kluyveromyces marxianus [Lertwattanasakul 2007]
- 37443 Da (x * 37443, ADH1, calculated from sequence); Neurospora crassa [Park 2007]
- 37477 Da (4 * 37477, calculeted from sequence); Sulfurisphaera tokodaii [Yanai 2009]
- 37500 Da (x * 37500, SDS-PAGE); Aspergillus nidulans [Creaser 1985]
- 37585 Da (4 * 37585, electrospray mass spectrometry); Saccharolobus solfataricus [Giordano 1999]
- 37588 Da (4 * 37588, calculated from amino acid sequence); Saccharolobus solfataricus [Raia 2001]
- 37591 Da (4 * 37591, electrospray mass spectrometry); Saccharolobus solfataricus [Raia 2001]
- 37600 Da (4 * 37600, SDS-PAGE); Haloferax volcanii [Timpson 2012]
- 37983 Da (x * 37983, ADH3, calculated from sequence); Neurospora crassa [Park 2007]
- 38000 Da (2 * 38000, SDS-PAGE); Rhodococcus ruber [Kosjek 2004]
- 38000 Da (2 * 38000, enzyme form ADHII, SDS-PAGE); Zymomonas mobilis [Kinoshita 1985]
- 38000 Da (2 * 38000, recombinant enzyme, SDS-PAGE); Rhodococcus ruber [Giersberg 2012]
- 38000 Da (4 * 38000, SDS-PAGE); Meyerozyma guilliermondii, Sulfurisphaera tokodaii [Indrati 1992, Yanai 2009]
- 38000 Da (4 * 38000, calculated from sequence); Pyrococcus furiosus [Kube 2006]
- 380000 Da (PAGE); Geobacillus thermodenitrificans [Liu 2009]
- 39000 Da (1 * 39000, SDS-PAGE); Brevibacterium sp. [Hirano 2005]
- 39000 Da (2 * 39000, ADH-2, SDS-PAGE); Rattus norvegicus [Julia 1987]
- 39000 Da (2 * 39000, isoenzyme B2, SDS-PAGE); Mus musculus [Algar 1983]
- 39500 Da (isozyme ADH3, apparent molecular weight deduced from electrophoretic mobility); Homo sapiens [Kollock 2008]
- 39570 Da (4 * 39570, calculated from sequence); Aeropyrum pernix [Hirakawa 2004]
- 39720 Da (isozyme ADH3, calculated from amino acid sequence); Homo sapiens [Kollock 2008]
- 39870 Da (isozyme ADH1C, calculated from amino acid sequence); Homo sapiens [Kollock 2008]
- 39900 Da; Kangiella koreensis [Hong 2015]
- 40000 Da; Kangiella koreensis [Hong 2015]
- 40000 Da (2 * 40000, ADH-3, SDS-PAGE); Rattus norvegicus [Julia 1987]
- 40000 Da (2 * 40000, SDS-PAGE); Homo sapiens, Saimiri sciureus, Oncorhynchus mykiss, Saccharomyces cerevisiae, Mesocricetus auratus [Wagner 1984, Bosron 1979, Dafeldecker 1981a, Bauermeister 1978, Drewke 1988, Keung 1996]
- 40000 Da (2 * 40000, enzyme form ADHI); Zymomonas mobilis [Kinoshita 1985]
- 40000 Da (4 * 40000, SDS-PAGE); Flavobacterium frigidimaris, Aeropyrum pernix [Kazuoka 2007, Hirakawa 2004]
- 40000 Da (SDS-PAGE); Thermus sp. [Hoellrigl 2008]
- 40000 Da (isozyme ADH2, apparent molecular weight deduced from electrophoretic mobility); Homo sapiens [Kollock 2008]
- 40000 Da (isozyme ADH4, calculated from amino acid sequence); Homo sapiens [Kollock 2008]
- 40000 Da (x * 40000, SDS-PAGE); Homo sapiens, Gallus gallus, Saara hardwickii, Scyliorhinus canicula [Dafeldecker 1986, von Bahr-Lindstroem 1978, Hjelmqvist 1996, Cederlund 2011]
- 400000 Da (gel filtration); Citrobacter sp. [Tsuji 2016a]
- 40220 Da (isozyme ADH2, calculated from amino acid sequence); Homo sapiens [Kollock 2008]
- 40500 Da (isozyme ADH1C, apparent molecular weight deduced from electrophoretic mobility); Homo sapiens [Kollock 2008]
- 40500 Da (isozyme ADH4, apparent molecular weight deduced from electrophoretic mobility); Homo sapiens [Kollock 2008]
- 40700 Da; Arabidopsis thaliana [Cheng 2013]
- 41000 Da (2 * 41000, SDS-PAGE); Mesocricetus auratus [Keung 1988]
- 41000 Da (2 * 41000, class III isoenzyme chi ADH, SDS-PAGE); Homo sapiens [Wagner 1984]
- 41300 Da (x * 41300, SDS-PAGE); Natronomonas pharaonis [Cao 2008]
- 41700 Da (2 * 41700, enzyme form CM-I: a polypeptide chain + C polypeptide chain, enzyme form CM-II: B-chain + C-chain, enzyme form CM III, homodimer of C chains, SDS-PAGE); Oryctolagus cuniculus [Keung 1989b]
- 42000 Da (2 * 42000, SDS-PAGE); Chlamydomonas moewusii [Grondal 1983]
- 42000 Da (2 * 42000, anodic enzyme form, SDS-PAGE); Homo sapiens [Bosron 1977]

References:
[Fong 1991] Fong, W.P. Isolation and characterization of grass carp (Ctenopharyngodon idellus) liver alcohol dehydrogenase (1991), Comp. Biochem. Physiol. B, 98, 297-302.
[Leblova 1989] Leblova, S.; El Ahmad, M. Characterization of alcohol dehydrogenase isolated from germinating bean (Vicia faba) seeds (1989), Collect. Czech. Chem. Commun., 54, 2519-2527.
[Tong 1988] Tong, W.F.; Lin, S.W. Purification and biochemical properties of rice alcohol dehydrogenase (1988), Bot. Bull. Acad. Sin., 29, 245-253.
[Dafeldecker 1986] Dafeldecker, W.P.; Vallee, B.L. Organ-specific human alcohol dehydrogenase: isolation and characterization of isozymes from testis (1986), Biochem. Biophys. Res. Commun., 134, 1056-1063.
[Wagner 1984] Wagner, F.W.; Pares, X.; Holmquist, B.; Vallee, B.L. Physical and enzymatic properties of a class III isozyme of human liver alcohol dehydrogenase: chi-ADH (1984), Biochemistry, 23, 2193-2199.
[Bosron 1977] Bosron, W.F.; Li, T.K. Isolation and characterization of an anodic form of human liver alcohol dehydrogenase (1977), Biochem. Biophys. Res. Commun., 74, 85-91.
[Bosron 1979] Bosron, W.F.; Li, T.K.; Dafeldecker, W.P.; Vallee, B.L. Human liver pig-alcohol dehydrogenase: kinetic and molecular properties (1979), Biochemistry, 18, 1101-1105.
[Dafeldecker 1981a] Dafeldecker, W.P.; Pares, X.; Vallee, B.L.; Bosron, W.F.; Li, T.K. Simian liver alcohol dehydrogenase: isolation and characterization of isoenzymes from Saimiri sciureus (1981), Biochemistry, 20, 856-861.
[von Bahr-Lindstroem 1978] von Bahr-Lindstroem, H.; Andersson, L.; Mosbach, K.; Joernvall, H. Purification and characterization of chicken liver alcohol dehydrogenase (1978), FEBS Lett., 89, 293-297.
[Hoshino 1985] Hoshino, T.; Ishigura, I.; Ohta, Y. Rabbit liver alcohol dehydrogenase: purification and properties (1985), J. Biochem., 97, 1163-1172.
[Keung 1989b] Keung, W.M.; Yip, P.K. Rabbit liver alcohol dehydrogenase: isolation and characterization of class I isozymes (1989), Biochem. Biophys. Res. Commun., 158, 445-453.
[Keung 1988] Keung, W.M. A genuine organ specific alcohol dehydrogenase from hamster testes: isolation, characterization and developmental changes (1988), Biochem. Biophys. Res. Commun., 156, 38-45.
[Algar 1983] Algar, E.M.; Seeley, T.L.; Holmes, R.S. Purification and molecular properties of mouse alcohol dehydrogenase isozymes (1983), Eur. J. Biochem., 137, 139-147.
[Julia 1987] Julia, P.; Farres, J.; Pares, X. Characterization of three isoenzymes of rat alcohol dehydrogenase. Tissue distribution and physical and enzymatic properties (1987), Eur. J. Biochem., 162, 179-189.
[Hjelmqvist 1996] Hjelmqvist, L.; Shafqqat, J.; Siddiqi, A.R.; Joernvall, H. Linking of isoenzyme and class variability patterns in the emergence of novel alcohol dehydrogenase functions. Characterization of isozymes in Uromastix hardwickii (1996), Eur. J. Biochem., 236, 563-570.
[Bauermeister 1978] Bauermeister, A.; Sargent, J. Purification and properties of an alcohol dehydrogenase from the liver and intestinal caecum of rainbow trout (Salmo gairdnerii) (1978), Biochem. Soc. Trans., 6, 222-224.
[Winberg 1986] Winberg, J.O.; Hovik, R.; McKinley-McKee, J.S.; Juan, E.; Gonzalez-Duarte, R. Biochemical properties of alcohol dehydrogenase from Drosophila lebanonensis (1986), Biochem. J., 235, 481-490.
[Juan 1981] Juan, E.; Gonzalez-Duarte, R. Determination of some biochemical and structural features of alcohol dehydrogenases from Drosophila simulans and Drosophila virilis. Comparison of their properties with the Drosophila melanogaster Adhs enzyme (1981), Biochem. J., 195, 61-69.
[Rella 1987] Rella, R.; Raia, C.A.; Pensa, M.; Pisani, F.M.; Gambacorta, A.; de Rosa, M.; Rossi, M. A novel archaebacterial NAD+-dependent alcohol dehydrogenase. Purification and properties (1987), Eur. J. Biochem., 167, 475-479.
[Wills 1981] Wills, C.; Kratofil, P.; Londo, D.; Martin, T. Characterization of the two alcohol dehydrogenases of Zymomonas mobilis (1981), Arch. Biochem. Biophys., 210, 775-785.
[Kinoshita 1985] Kinoshita, S.; Kakizono, T.; Kadota, K.; Das, K.; Taguchi, H. Purification of two alcohol dehydrogenases from Zymomonas mobilis and their properties (1985), Appl. Microbiol. Biotechnol., 22, 249-254.
[Grondal 1983] Grondal, E.J.M.; Betz, A.; Kreuzberg, K. Partial purification and properties of alcohol dehydrogenase from unicellular green alga Chlamydomonas moewusii (1983), Phytochemistry, 22, 1695-1699.
[Ammendola 1992] Ammendola, S.; Raia, C.A.; Caruso, C.; Camardella, L.; D'Auria, S.; De Rosa, M.; Rossi, M. Thermostable NAD(+)-dependent alcohol dehydrogenase from Sulfolobus solfataricus: gene and protein sequence determination and relationship to other alcohol dehydrogenases (1992), Biochemistry, 31, 12514-12523.
[Liang 1990] Liang, Z.Q.; Hayase, F.; Nishimura, T.; Kato, H. Purification and characterization of NAD-dependent alcohol dehydrogenase and NADH-dependent 2-oxoaldehyde reductase from parsley (1990), Agric. Biol. Chem., 54, 1717-1719.
[Hatanaka 1972] Hatanaka, A.; Harada, T. Purification and properties of alcohol dehydrogenase from tea seeds (1972), Agric. Biol. Chem., 36, 2033-2035.
[Lai 1982] Lai, Y.K.; Chandlee, J.M.; Scandalios, J.G. Purification and characterization of three non-allelic alcohol dehydrogenase isoenzymes in maize (1982), Biochim. Biophys. Acta, 706, 9-18.
[Langston 1980] Langston, P.J.; Pace, C.N.; Hart, G.E. Wheat alcohol dehydrogenase iszymes. Purification, characterization, and gene expression (1980), Plant Physiol., 65, 518-522.
[Langston 1979] Langston, P.J.; Hart, G.E.; Pace, C.N. Purification and partial characterization of alcohol dehydrogenase from wheat (1979), Arch. Biochem. Biophys., 196, 611-618.
[Mayne 1985] Mayne, M.G.; Lea, P.J. Properties of three sets of isoenzymes of alcohol dehydrogenase isolated from barley (Hordeum vulgare) (1985), Phytochemistry, 24, 1433-1438.
[Creaser 1985] Creaser, E.H.; Porter, R.L.; Britt, K.A.; Pateman, J.A.; Doy, C.H. Purification and preliminary characterization of alcohol dehydrogenase from Aspergillus nidulans (1985), Biochem. J., 225, 449-454.
[Yabe 1992] Yabe, M.; Shitara, K.; Kawashima, J.; Shinoyama, H.; Ando, A.; Fujii, T. Purification and properties of an alcohol dehydrogenase isozyme from a methanol-using yeast, Candida sp. N-16 (1992), Biosci. Biotechnol. Biochem., 56, 338-339.
[Rudge 1986] Rudge, J.; Bickerstaff, G.F. Purification and properties of an alcohol dehydrogenase from Sporotrichum pulverulentum (1986), Enzyme Microb. Technol., 8, 120-124.
[Indrati 1992] Indrati, R.; Ohita, Y. Purification and properties of alcohol dehydrogenase from a mutant strain of Candida guilliermondii (1992), Can. J. Microbiol., 38, 953-957.
[Drewke 1988] Drewke, C.; Ciriacy, M. Overexpression, purification and properties of alcohol dehydrogenase IV from Saccharomyces cerevisiae (1988), Biochim. Biophys. Acta, 950, 54-60.
[Keung 1996] Keung, W.M. Isolation and characterization of three alcohol dehydrogenase isozymes from Syrian golden hamster (1996), Alcohol. Clin. Exp. Res., 20, 213-220.
[Hensgens 1993] Hensgens, C.M.H.; Vonck, J.; van Beeumen, J.; Bruggen, E.F.J.; Hansen, T.A. Purification and characterization of an oxygen-labile, NAD-dependent alcohol dehydrogenase from Desulfovibrio gigas (1993), J. Bacteriol., 175, 2859-2863.
[Hildebrandt 2002] Hildebrandt, P.; Musidlowska, A.; Bornscheuer, U.T.; Altenbuchner, J. Cloning, functional expression and biochemical characterization of a stereoselective alcohol dehydrogenase from Pseudomonas fluorescens DSM50106 (2002), Appl. Microbiol. Biotechnol., 59, 483-487.
[Ceccarelli 2004] Ceccarelli, C.; Liang, Z.X.; Strickler, M.; Prehna, G.; Goldstein, B.M.; Klinman, J.P.; Bahnson, B.J. Crystal structure and amide H/D exchange of binary complexes of alcohol dehydrogenase from Bacillus stearothermophilus: insight into thermostability and cofactor binding (2004), Biochemistry, 43, 5266-5277.
[Chinnawirotpisan 2003] Chinnawirotpisan, P.; Matsushita, K.; Toyama, H.; Adachi, O.; Limtong, S.; Theeragool, G. Purification and characterization of two NAD-dependent alcohol dehydrogenases (ADHs) induced in the quinoprotein ADH-deficient mutant of Acetobacter pasteurianus SKU1108 (2003), Biosci. Biotechnol. Biochem., 67, 958-965.
[Kosjek 2004] Kosjek, B.; Stampfer, W.; Pogorevc, M.; Goessler, W.; Faber, K.; Kroutil, W. Purification and characterization of a chemotolerant alcohol dehydrogenase applicable to coupled redox reactions (2004), Biotechnol. Bioeng., 86, 55-62.
[Guy 2003a] Guy, J.E.; Isupov, M.N.; Littlechild, J.A. The structure of an alcohol dehydrogenase from the hyperthermophilic archaeon Aeropyrum pernix (2003), J. Mol. Biol., 331, 1041-1051.
[Inoue 2005] Inoue, K.; Makino, Y.; Itoh, N. Purification and characterization of a novel alcohol dehydrogenase from Leifsonia sp. strain S749: a promising biocatalyst for an asymmetric hydrogen transfer bioreduction (2005), Appl. Environ. Microbiol., 71, 3633-3641.
[Machielsen 2006] Machielsen, R.; Uria, A.R.; Kengen, S.W.; van der Oost, J. Production and characterization of a thermostable alcohol dehydrogenase that belongs to the aldo-keto reductase uperfamily (2006), Appl. Environ. Microbiol., 72, 233-238.
[Kazuoka 2007] Kazuoka, T.; Oikawa, T.; Muraoka, I.; Kuroda, S.; Soda, K. A cold-active and thermostable alcohol dehydrogenase of a psychrotorelant from Antarctic seawater, Flavobacterium frigidimaris KUC-1 (2007), Extremophiles, 11, 257-267.
[Koutsompogeras 2006] Koutsompogeras, P.; Kyriacou, A.; Zabetakis, I. Characterizing NAD-dependent alcohol dehydrogenase enzymes of Methylobacterium extorquens and strawberry (Fragaria x ananassa cv. Elsanta) (2006), J. Agric. Food Chem., 54, 235-242.
[Hirano 2005] Hirano, J.; Miyamoto, K.; Ohta, H. Purification and characterization of the alcohol dehydrogenase with a broad substrate specificity originated from 2-phenylethanol-assimilating Brevibacterium sp. KU 1309 (2005), J. Biosci. Bioeng., 100, 318-322.
[Giordano 1999] Giordano, A.; Cannio, R.; La Cara, F.; Bartolucci, S.; Rossi, M.; Raia, C.A. Asn249Tyr substitution at the coenzyme binding domain activates Sulfolobus solfataricus alcohol dehydrogenase and increases its thermal stability. (1999), Biochemistry, 38, 3043-3054.
[Esposito 2003b] Esposito, L.; Bruno, I.; Sica, F.; Raia, C.A.; Giordano, A.; Rossi, M.; Mazzarella, L.; Zagari, A. Structural study of a single-point mutant of Sulfolobus solfataricus alcohol dehydrogenase with enhanced activity. (2003), FEBS Lett., 539, 14-18.
[Cannio 1996] Cannio, R.; Fiorentino, G.; Carpinelli, P.; Rossi, M.; Bartolucci, S. Cloning and overexpression in Escherichia coli of the genes encoding NAD-dependent alcohol dehydrogenase from two Sulfolobus species (1996), J. Bacteriol., 178, 301-305.
[Esposito 2002] Esposito, L.; Sica, F.; Raia, C.A.; Giordano, A.; Rossi, M.; Mazzarella, L.; Zagari, A. Crystal structure of the alcohol dehydrogenase from the hyperthermophilic archaeon Sulfolobus solfataricus at 1.85 A resolution (2002), J. Mol. Biol., 318, 463-477.
[Chong 2007] Chong, P.K.; Burja, A.M.; Radianingtyas, H.; Fazeli, A.; Wright, P.C. Proteome and transcriptional analysis of ethanol-grown Sulfolobus solfataricus P2 reveals ADH2, a potential alcohol dehydrogenase (2007), J. Proteome Res., 6, 3985-3994.
[Raia 2001] Raia, C.A.; Giordano, A.; Rossi, M. Alcohol dehydrogenase from Sulfolobus solfataricus (2001), Methods Enzymol., 331, 176-195.
[Casadio 2002] Casadio, R.; Martelli, P.L.; Giordano, A.; Rossi, M.; Raia, C.A. A low-resolution 3D model of the tetrameric alcohol dehydrogenase from Sulfolobus solfataricus (2002), Protein Eng., 15, 215-223.
[Ammendola 1995] Ammendola, S.; Raucci, G.; Incani, O.; Mele, A.; Tramontano, A.; Wallace, A. Replacing the glutamate ligand in the structural zinc site of Sulfolobus solfataricus alcohol dehydrogenase with a cysteine decreases thermostability. (1995), Protein Eng., 8, 31-37.
[Nie 2007] Nie, Y.; Xu, Y.; Mu, X.Q.; Wang, H.Y.; Yang, M.; Xiao, R. Purification, characterization, gene cloning, and expression of a novel alcohol dehydrogenase with anti-prelog stereospecificity from Candida parapsilosis (2007), Appl. Environ. Microbiol., 73, 3759-3764.
[Pennacchio 2008] Pennacchio, A.; Pucci, B.; Secundo, F.; La Cara, F.; Rossi, M.; Raia, C.A. Purification and characterization of a novel recombinant highly enantioselective short-chain NAD(H)-dependent alcohol dehydrogenase from Thermus thermophilus (2008), Appl. Environ. Microbiol., 74, 3949-3958.
[Kotrbova-Kozak 2007] Kotrbova-Kozak, A.; Kotrba, P.; Inui, M.; Sajdok, J.; Yukawa, H. Transcriptionally regulated adhA gene encodes alcohol dehydrogenase required for ethanol and n-propanol utilization in Corynebacterium glutamicum R (2007), Appl. Microbiol. Biotechnol., 76, 1347-1356.
[Park 2007] Park, Y.C.; San, K.Y.; Bennett, G.N. Characterization of alcohol dehydrogenase 1 and 3 from Neurospora crassa FGSC2489 (2007), Appl. Microbiol. Biotechnol., 76, 349-356.
[Hess 2008] Hess, M.; Antranikian, G. Archaeal alcohol dehydrogenase active at increased temperatures and in the presence of organic solvents (2008), Appl. Microbiol. Biotechnol., 77, 1003-1013.
[Lertwattanasakul 2007] Lertwattanasakul, N.; Sootsuwan, K.; Limtong, S.; Thanonkeo, P.; Yamada, M. Comparison of the gene expression patterns of alcohol dehydrogenase isozymes in the thermotolerant yeast Kluyveromyces marxianus and their physiological functions (2007), Biosci. Biotechnol. Biochem., 71, 1170-1182.
[Cao 2008] Cao, Y.; Liao, L.; Xu, X.W.; Oren, A.; Wang, C.; Zhu, X.F.; Wu, M. Characterization of alcohol dehydrogenase from the haloalkaliphilic archaeon Natronomonas pharaonis (2008), Extremophiles, 12, 471-476.
[Kizaki 2008] Kizaki, N.; Yasohara, Y.; Nagashima, N.; Hasegawa, J. Characterization of novel alcohol dehydrogenase of Devosia riboflavina involved in stereoselective reduction of 3-pyrrolidinone derivatives (2008), J. Mol. Catal. B, 51, 73-80.
[Peng 2008] Peng, H.; Wu, G.; Shao, W. The aldehyde/alcohol dehydrogenase (AdhE) in relation to the ethanol formation in Thermoanaerobacter ethanolicus JW200 (2008), Anaerobe, 14, 125-127.
[Hoellrigl 2008] Hoellrigl, V.; Hollmann, F.; Kleeb, A.C.; Buehler, K.; Schmid, A. TADH, the thermostable alcohol dehydrogenase from Thermus sp. ATN1: a versatile new biocatalyst for organic synthesis (2008), Appl. Microbiol. Biotechnol., 81, 263-273.
[Barzegar 2009] Barzegar, A.; Moosavi-Movahedi, A.; Pedersen, J.; Miroliaei, M. Comparative thermostability of mesophilic and thermophilic alcohol dehydrogenases: Stability-determining roles of proline residues and loop conformations (2009), Enzyme Microb. Technol., 45, 73-79.
[Palma-Gutierrez 2008] Palma-Gutierrez, H.; Rodriguez-Zavala, J.; Jasso-Chavez, R.; Moreno-Sanchez, R.; Saavedra, E. Gene cloning and biochemical characterization of an alcohol dehydrogenase from Euglena gracilis (2008), J. Eukaryot. Microbiol., 55, 554-561.
[Marino-Marmolejo 2009] Marino-Marmolejo, E.N.; De Leon-Rodriguez, A.; de la Rosa, A.P.; Santos, L. Heterologous expression and characterization of an alcohol dehydrogenase from the archeon Thermoplasma acidophilum (2009), Mol. Biotechnol., 42, 61-67.
[Kollock 2008] Kollock, R.; Frank, H.; Seidel, A.; Meinl, W.; Glatt, H. Oxidation of alcohols and reduction of aldehydes derived from methyl- and dimethylpyrenes by cDNA-expressed human alcohol dehydrogenases (2008), Toxicology, 245, 65-75.
[Yanai 2009] Yanai, H.; Doi, K.; Ohshima, T. Sulfolobus tokodaii ST0053 produces a novel thermostable, NAD-dependent medium-chain alcohol dehydrogenase (2009), Appl. Environ. Microbiol., 75, 1758-1763.
[Pennacchio 2013a] Pennacchio, A.; Sannino, V.; Sorrentino, G.; Rossi, M.; Raia, C.A.; Esposito, L. Biochemical and structural characterization of recombinant short-chain NAD(H)-dependent dehydrogenase/reductase from Sulfolobus acidocaldarius highly enantioselective on diaryl diketone benzil (2013), Appl. Microbiol. Biotechnol., 97, 3949-3964.
[Pennacchio 2010a] Pennacchio, A.; Giordano, A.; Pucci, B.; Rossi, M.; Raia, C.A. Biochemical characterization of a recombinant short-chain NAD(H)-dependent dehydrogenase/reductase from Sulfolobus acidocaldarius (2010), Extremophiles, 14, 193-204.
[Giordano 2003] Giordano, A.; Raia, C.A. Steady-state fluorescence properties of S. solfataricus alcohol dehydrogenase and its selenomethionyl derivative (2003), J. Fluoresc., 13, 17-24.
[Elleuche 2013] Elleuche, S.; Fodor, K.; Klippel, B.; von der Heyde, A.; Wilmanns, M.; Antranikian, G. Structural and biochemical characterisation of a NAD+-dependent alcohol dehydrogenase from Oenococcus oeni as a new model molecule for industrial biotechnology applications (2013), Appl. Microbiol. Biotechnol., 97, 8963-8975.
[Kawano 2011] Kawano, S.; Yano, M.; Hasegawa, J.; Yasohara, Y. Purification and characterization of an NADH-dependent alcohol dehydrogenase from Candida maris for the synthesis of optically active 1-(pyridyl)ethanol derivatives (2011), Biosci. Biotechnol. Biochem., 75, 1055-1060.
[Zhou 2013] Zhou, S.; Zhang, S.C.; Lai, D.Y.; Zhang, S.L.; Chen, Z.M. Biocatalytic characterization of a short-chain alcohol dehydrogenase with broad substrate specificity from thermophilic Carboxydothermus hydrogenoformans (2013), Biotechnol. Lett., 35, 359-365.
[Cederlund 2011] Cederlund, E.; Hedlund, J.; Hjelmqvist, L.; Jonsson, A.; Shafqat, J.; Norin, A.; Keung, W.M.; Persson, B.; Joernvall, H. Characterization of new medium-chain alcohol dehydrogenases adds resolution to duplications of the class I/III and the sub-class I genes (2011), Chem. Biol. Interact., 191, 8-13.
[Kube 2006] Kube, J.; Brokamp, C.; Machielsen, R.; van der Oost, J.; Maerkl, H. Influence of temperature on the production of an archaeal thermoactive alcohol dehydrogenase from Pyrococcus furiosus with recombinant Escherichia coli (2006), Extremophiles, 10, 221-227.
[Wang 2011] Wang, N.; Shi, H.; Yao, Q.; Zhou, Y.; Kang, L.; Chen, H.; Chen, K. Cloning, expression and characterization of alcohol dehydrogenases in the silkworm Bombyx mori (2011), Genet. Mol. Biol., 34, 240-243.
[Giersberg 2012] Giersberg, M.; Degelmann, A.; Bode, R.; Piontek, M.; Kunze, G. Production of a thermostable alcohol dehydrogenase from Rhodococcus ruber in three different yeast species using the Xplor2 transformation/expression platform (2012), J. Ind. Microbiol. Biotechnol., 39, 1385-1396.
[Timpson 2012] Timpson, L.M.; Liliensiek, A.K.; Alsafadi, D.; Cassidy, J.; Sharkeym M.A.; Liddell, S.; Allers, T.; Paradisi, F. A comparison of two novel alcohol dehydrogenase enzymes (ADH1 and ADH2) from the extreme halophile Haloferax volcanii (2012), Appl. Microbiol. Biotechnol., 97, 195-203.
[Hirakawa 2004] Hirakawa, H.; Kamiya, N.; Kawarabayashi, Y.; Nagamune, T. Properties of an alcohol dehydrogenase from the hyperthermophilic archaeon Aeropyrum pernix K1 (2004), J. Biosci. Bioeng., 97, 202-206.
[Extance 2013] Extance, J.; Crennell, S.J.; Eley, K.; Cripps, R.; Hough, D.W.; Danson, M.J. Structure of a bifunctional alcohol dehydrogenase involved in bioethanol generation in Geobacillus thermoglucosidasius (2013), Acta Crystallogr. Sect. D, 69, 2104-2115.
[Wu 2013] Wu, X.; Zhang, C.; Orita, I.; Imanaka, T.; Fukui, T.; Xing, X.H. Thermostable alcohol dehydrogenase from Thermococcus kodakarensis KOD1 for enantioselective bioconversion of aromatic secondary alcohols (2013), Appl. Environ. Microbiol., 79, 2209-2217.
[Ying 2014] Ying, X.; Wang, Y.; Xiong, B.; Wu, T.; Xie, L.; Yu, M.; Wang, Z. Characterization of an allylic/benzyl alcohol dehydrogenase from Yokenella sp. strain WZY002, an organism potentially useful for the synthesis of alpha,beta-unsaturated alcohols from allylic aldehydes and ketones (2014), Appl. Environ. Microbiol., 80, 2399-2409.
[Liang 2014] Liang, J.J.; Zhang, M.L.; Ding, M.; Mai, Z.M.; Wu, S.X.; Du, Y.; Feng, J.X. Alcohol dehydrogenases from Kluyveromyces marxianus: heterologous expression in Escherichia coli and biochemical characterization (2014), BMC Biotechnol., 14, 45.
[Guagliardi 1996] Guagliardi, A.; Martino, M.; Iaccarino, I.; De Rosa, M.; Rossi, M.; Bartolucci, S. Purification and characterization of the alcohol dehydrogenase from a novel strain of Bacillus stearothermophilus growing at 70°C (1996), Int. J. Biochem. Cell Biol., 28, 239-246.
[Takeda 2014] Takeda, M.; Anamizu, S.; Motomatsu, S.; Chen, X.; Thapa Chhetri, R. Identification and characterization of a mycobacterial NAD+-dependent alcohol dehydrogenase with superior reduction of diacetyl to (S)-acetoin (2014), Biosci. Biotechnol. Biochem., 78, 1879-1886.
[Hong 2015] Hong, S.H.; Ngo, H.P.; Kang, L.W.; Oh, D.K. Characterization of alcohol dehydrogenase from Kangiella koreensis and its application to production of all-trans-retinol (2015), Biotechnol. Lett., 37, 849-856.
[Tsuji 2016a] Tsuji, K.; Yoon, K.S.; Ogo, S. Biochemical characterization of a bifunctional acetaldehyde-alcohol dehydrogenase purified from a facultative anaerobic bacterium Citrobacter sp. S-77 (2016), J. Biosci. Bioeng., 121, 253-258.
[Cheng 2013] Cheng, F.; Hu, T.; An, Y.; Huang, J.; Xu, Y. Purification and enzymatic characterization of alcohol dehydrogenase from Arabidopsis thaliana (2013), Protein Expr. Purif., 90, 74-77.
[Abdallah 2018] Abdallah, W.; Solanki, K.; Banta, S. Insertion of a calcium-responsive beta-roll domain into a thermostable alcohol dehydrogenase enables tunable control over cofactor selectivity (2018), ACS Catal., 8, 1602-1613 .
[Guntupalli 2021] Guntupalli, S.R.; Li, Z.; Chang, L.; Plapp, B.V.; Subramanian, R. Cryo-electron microscopy structures of yeast alcohol dehydrogenase (2021), Biochemistry, 60, 663-677 .
[Ashraf 2017b] Ashraf, R.; Rashid, N.; Basheer, S.; Aziz, I.; Akhtar, M. Glutathione-dependent formaldehyde dehydrogenase homolog from Bacillus subtilis strain R5 is a propanol-preferring alcohol dehydrogenase (2017), Biochemistry, 82, 13-23 .
[Van Lis 2017] Van Lis, R.; Popek, M.; Coute, Y.; Kosta, A.; Drapier, D.; Nitschke, W.; Atteia, A. Concerted up-regulation of aldehyde/alcohol dehydrogenase (ADHE) and starch in Chlamydomonas reinhardtii increases survival under dark anoxia (2017), J. Biol. Chem., 292, 2395-2410 .
[Liu 2009] Liu, X.; Dong, Y.; Zhang, J.; Zhang, A.; Wang, L.; Feng, L. Two novel metal-independent long-chain alkyl alcohol dehydrogenases from Geobacillus thermodenitrificans NG80-2 (2009), Microbiology, 155, 2078-2085 .
[Pony 2020] Pony, P.; Rapisarda, C.; Terradot, L.; Marza, E.; Fronzes, R. Filamentation of the bacterial bi-functional alcohol/aldehyde dehydrogenase AdhE is essential for substrate channeling and enzymatic regulation (2020), Nat. Commun., 11, 1426 .